Organism: Homo sapiens
Source: CORUM
Cell line: LNCaP cells
Purification: coimmunoprecipitation; gst pull down; electrophoretic mobility shift assay
Reference: PMID 15650026

Subunits (2):
- AR (androgen receptor): Androgen receptor
- RXRA (retinoid X receptor alpha): Retinoic acid receptor RXR-alpha

Complex: AR-RXRA complex
RXRA functions as a repressor in the presence of 9-cis-retinoic acid (9cRA) to suppress androgen receptor (AR) target gene expression. In contrast, un-liganded RXRA can function as a weak coactivator to slightly enhance AR transactivation. On the other hand, the AR represses RXRA-mediated transactivation in a ligand-independent manner. Here, RXRA binding to the RXRA-response element (RXRE) is inhibited by the AR.
Functions: nucleus; regulation of DNA-templated transcription; response to testosterone; cellular response to retinoic acid; cellular response to steroid hormone stimulus
Drugs: Using luciferase reporter gene experiments in LNCaP cells, it was shown that (the non-FDA approved drug) dihydrotestosterone (DHT) increases the androgen receptor activity of the AR-RXRA complex (PMID: 15650026). Alitretinoin (9-cis-retinoic acid) inhibits this activity. Using luciferase reporter gene experiments in PC-3 cells, it was shown that 9-cis-retinoic acid increases the retinoic receptor activity of the AR-RXRA complex (PMID: 15650026). However, the androgen receptor is a repressor of this activity.
